BDNF-activated tropomyosin-related kinase B (TrkB) signal transduction
From Molecular to Nanotechnology Strategies for Delivery of Neurotrophins: Emphasis on Brain-Derived Neurotrophic Factor (BDNF). Claire Géral, et al. Pharmaceutics. 2013 Mar;5(1):127-167. PMC3834942, F2

Schematic presentation of the BDNF-activated tropomyosin-related kinase B (TrkB) signal transduction. The neurotrophin binding to the TrkB receptor controls three major intracellular signaling pathways []. Receptor phosphorylation and activation of Ras results in activation of the mitogen-activated protein kinase (MAPK)-signaling cascade, which promotes neuronal differentiation, including neurite outgrowth and neurogenesis. Activation of phosphoinositol-3 kinase (PI3K)/protein kinase B (AKT) pathway, through Gab1, promotes survival and proliferation of neurons and other cells. Activation of phospholipase C-γ (PLC-γ) results in activation of Ca2+ and protein kinase C-regulated pathways that promote synaptic plasticity and neurotransmission. Each of these signaling pathways also regulates gene transcription (CREB, cAMP response-element binding protein).
